MNXR136111: 4 amino 5 hydroxymethyl 2 methylpyrimidine synthetase

Reaction: 4-amino-5-hydroxymethyl-2-methylpyrimidine + glycolaldehyde + phosphate = 5-amino-1-(5-phospho-beta-D-ribosyl)imidazole
Not balanced or not checked.

The same reaction in each source database:
- BiGG AHMMPS (4 amino 5 hydroxymethyl 2 methylpyrimidine synthetase): 4-Amino-5-hydroxymethyl-2-methylpyrimidine + Glycolaldehyde + Phosphate = 5-amino-1-(5-phospho-D-ribosyl)imidazole + 2 H+
- ModelSEED rxn09633 (4-amino-5-hydroxymethyl-2-methylpyrimidine synthetase; AHMMPS): 2 H+ + AIR = Phosphate + Glycolaldehyde + Toxopyrimidine
